Fatty Acid Metabolism (SMP0000051, PW000023)

Organism: Homo sapiens
Category: Metabolite Pathway / Metabolic

Description:
Fatty acids constitute a large energy source for the body. The cellular membrane is also made up of fatty acids. During starvation times, fatty acids can provide energy to humans for numerous days. Fatty acid metabolism is also known as beta-oxidation. During metabolism, acetyl CoA is produced that can then enter the citric acid cycle. When ATP is needed, ATP may be generated by increasing fatty acid metabolism. Fatty acid metabolism is essentially the reverse reaction of fatty acid synthesis.

Steps:
1. Lauroyl-CoA + electron-transfer flavoprotein => Reduced electron-transfer flavoprotein + (2E)-Tetradecenoyl-CoA; catalysed by Long-chain specific acyl-CoA dehydrogenase, mitochondrial (ACADL), Medium-chain specific acyl-CoA dehydrogenase, mitochondrial (ACADM); EC 1.3.8.7; in Mitochondrial Matrix
2. 3-Hydroxydodecanoyl-CoA => Water + (2E)-Tetradecenoyl-CoA; catalysed by Enoyl-CoA hydratase, mitochondrial (ECHS1); EC 4.2.1.17; in Mitochondrial Matrix
3. 3-Hydroxydodecanoyl-CoA + NAD <=> 3-Oxododecanoyl-CoA + NADH + Hydrogen Ion; catalysed by Trifunctional enzyme, mitochondrial (HADHA, HADHB); in Mitochondrial Matrix
4. Acetyl-CoA + Decanoyl-CoA => Coenzyme A + 3-Oxododecanoyl-CoA; catalysed by Acetyl-CoA acyltransferase (ACAA2); EC 2.3.1.16; in Mitochondrial Matrix
5. NAD + 3-Hydroxydecanoyl-CoA <=> 3-Oxodecanoyl-CoA + NADH + Hydrogen Ion; catalysed by Trifunctional enzyme, mitochondrial (HADHA, HADHB); in Mitochondrial Matrix
6. 3-Hydroxydecanoyl-CoA <=> (2E)-Decenoyl-CoA + Water; catalysed by Enoyl-CoA hydratase, mitochondrial (ECHS1); EC 4.2.1.17; in Mitochondrial Matrix
7. Acetyl-CoA + Octanoyl-CoA <=> Coenzyme A + 3-Oxodecanoyl-CoA; catalysed by Acetyl-CoA acyltransferase (ACAA2); EC 2.3.1.16; in Mitochondrial Matrix
8. 3-Hydroxyoctanoyl-CoA + NAD <=> NADH + 3-Oxooctanoyl-CoA + Hydrogen Ion; catalysed by Trifunctional enzyme, mitochondrial (HADHA, HADHB); in Mitochondrial Matrix
9. 3-Hydroxyoctanoyl-CoA <=> Water + (2E)-Octenoyl-CoA; catalysed by Enoyl-CoA hydratase, mitochondrial (ECHS1); EC 4.2.1.17; in Mitochondrial Matrix
10. Acetyl-CoA + Hexanoyl-CoA <=> Coenzyme A + 3-Oxooctanoyl-CoA; catalysed by Acetyl-CoA acyltransferase (ACAA2); EC 2.3.1.16; in Mitochondrial Matrix
11. 3-Hydroxyhexadecanoyl-CoA <=> (2E)-Hexadecenoyl-CoA + Water; catalysed by Enoyl-CoA hydratase, mitochondrial (ECHS1); EC 4.2.1.17; in Mitochondrial Matrix
12. Acetyl-CoA + Tetradecanoyl-CoA <=> Coenzyme A + 3-Oxohexadecanoyl-CoA; catalysed by Acetyl-CoA acyltransferase (ACAA2); EC 2.3.1.16; in Mitochondrial Matrix
13. 3-Hydroxyhexadecanoyl-CoA + NAD <=> 3-Oxohexadecanoyl-CoA + NADH + Hydrogen Ion; catalysed by Trifunctional enzyme, mitochondrial (HADHA, HADHB); in Mitochondrial Matrix
14. 3-Hydroxytetradecanoyl-CoA <=> Water + (2E)-Tetradecenoyl-CoA; catalysed by Enoyl-CoA hydratase, mitochondrial (ECHS1); EC 4.2.1.17; in Mitochondrial Matrix
15. Lauroyl-CoA + Acetyl-CoA => 3-Oxotetradecanoyl-CoA + Coenzyme A; catalysed by Acetyl-CoA acyltransferase (ACAA2); EC 2.3.1.16; in Mitochondrial Matrix
16. 3-Hydroxytetradecanoyl-CoA + NAD <=> 3-Oxotetradecanoyl-CoA + NADH + Hydrogen Ion; catalysed by Trifunctional enzyme, mitochondrial (HADHA, HADHB); in Mitochondrial Matrix
17. Glutaryl-CoA => Crotonoyl-CoA + Carbon dioxide; catalysed by Glutaryl-CoA dehydrogenase, mitochondrial (GCDH); EC 1.3.8.6; in Mitochondrial Matrix
18. Octanoyl-CoA + electron-transfer flavoprotein => Reduced electron-transfer flavoprotein + (2E)-Octenoyl-CoA; catalysed by Long-chain specific acyl-CoA dehydrogenase, mitochondrial (ACADL); EC 1.3.8.8; in Mitochondrial Matrix
19. Hexanoyl-CoA + electron-transfer flavoprotein => Reduced electron-transfer flavoprotein + (2E)-Hexenoyl-CoA; catalysed by Short/branched chain specific acyl-CoA dehydrogenase, mitochondrial (ACADSB), Short-chain specific acyl-CoA dehydrogenase, mitochondrial (ACADS), Long-chain specific acyl-CoA dehydrogenase, mitochondrial (ACADL), Medium-chain specific acyl-CoA dehydrogenase, mitochondrial (ACADM); EC 1.3.8.8; in Mitochondrial Matrix
20. electron-transfer flavoprotein + Decanoyl-CoA => (2E)-Decenoyl-CoA + Reduced electron-transfer flavoprotein; in Mitochondrial Matrix
21. Tetradecanoyl-CoA + electron-transfer flavoprotein => Reduced electron-transfer flavoprotein + (2E)-Tetradecenoyl-CoA; catalysed by Long-chain specific acyl-CoA dehydrogenase, mitochondrial (ACADL); EC 1.3.8.8; in Mitochondrial Matrix
22. Coenzyme A + Palmitic acid + Adenosine triphosphate => Adenosine monophosphate + Palmityl-CoA + Pyrophosphate; catalysed by Long-chain-fatty-acid--CoA ligase 1 (ACSL1); EC 6.2.1.3; in Mitochondrial Outer Membrane
23. electron-transfer flavoprotein [Mitochondrial Inner Membrane] + Palmityl-CoA [Mitochondrial Inner Membrane] => (2E)-Hexadecenoyl-CoA [Mitochondrial Matrix] + Reduced electron-transfer flavoprotein [Mitochondrial Matrix]; catalysed by Medium-chain specific acyl-CoA dehydrogenase, mitochondrial (ACADM) in Mitochondrial Matrix, Very long-chain specific acyl-CoA dehydrogenase, mitochondrial (ACADVL) in Mitochondrial Inner Membrane; EC 1.3.8.9
24. L-Carnitine + Palmityl-CoA <=> L-Palmitoylcarnitine + Coenzyme A; catalysed by Carnitine O-palmitoyltransferase 2, mitochondrial (CPT2), Carnitine O-palmitoyltransferase 1 (CPT1A) in Mitochondrial Outer Membrane; EC 2.3.1.21; in Mitochondrial Inner Membrane
25. Transport: L-Palmitoylcarnitine [Cytoplasm] => L-Palmitoylcarnitine [Mitochondrial Matrix]
26. 3-Hydroxybutyryl-CoA + NAD <=> Acetoacetyl-CoA + NADH + Hydrogen Ion; catalysed by Trifunctional enzyme, mitochondrial (HADHA, HADHB); in Mitochondrial Matrix
27. 3-Hydroxyhexanoyl-CoA <=> Water + (2E)-Hexenoyl-CoA; catalysed by Enoyl-CoA hydratase, mitochondrial (ECHS1); EC 4.2.1.17; in Mitochondrial Matrix
28. Acetyl-CoA + Butyryl-CoA => 3-Oxohexanoyl-CoA + Coenzyme A; catalysed by Acetyl-CoA acyltransferase (ACAA2); EC 2.3.1.16; in Mitochondrial Matrix
29. 3-Hydroxyhexanoyl-CoA + NAD <=> 3-Oxohexanoyl-CoA + NADH + Hydrogen Ion; catalysed by Trifunctional enzyme, mitochondrial (HADHA, HADHB); in Mitochondrial Matrix
30. electron-transfer flavoprotein + Butyryl-CoA <=> Crotonoyl-CoA + Reduced electron-transfer flavoprotein; catalysed by Medium-chain specific acyl-CoA dehydrogenase, mitochondrial (ACADM), Long-chain specific acyl-CoA dehydrogenase, mitochondrial (ACADL), Short/branched chain specific acyl-CoA dehydrogenase, mitochondrial (ACADSB); EC 1.3.8.8; in Mitochondrial Matrix
31. 3-Hydroxybutyryl-CoA <=> Crotonoyl-CoA + Water; catalysed by Enoyl-CoA hydratase, mitochondrial (ECHS1); EC 4.2.1.17; in Mitochondrial Matrix
32. 2 Acetyl-CoA <=> Acetoacetyl-CoA + Coenzyme A; catalysed by Acetyl-CoA acetyltransferase, mitochondrial (ACAT1); EC 2.3.1.9; in Mitochondrial Matrix

Linked pathways:
Glycerolipid Metabolism (SMP0000039) via Palmitic acid; Fatty Acid Elongation in Mitochondria (SMP0000054) via Palmitic acid; Phospholipid Biosynthesis (SMP0000025) via Palmitic acid

Proteins:
Trifunctional enzyme subunit alpha, mitochondrial (HADHA, P40939); Enoyl-CoA hydratase, mitochondrial (ECHS1, P30084); Medium-chain specific acyl-CoA dehydrogenase, mitochondrial (ACADM, P11310); Short-chain specific acyl-CoA dehydrogenase, mitochondrial (ACADS, P16219); 3-ketoacyl-CoA thiolase, mitochondrial (ACAA2, P42765); Acetyl-CoA acetyltransferase, mitochondrial (ACAT1, P24752); Carnitine O-palmitoyltransferase 1, liver isoform (CPT1A, P50416); Carnitine O-palmitoyltransferase 2, mitochondrial (CPT2, P23786); Long-chain-fatty-acid--CoA ligase 1 (ACSL1, P33121); Short/branched chain specific acyl-CoA dehydrogenase, mitochondrial (ACADSB, P45954); Trifunctional enzyme subunit beta, mitochondrial (HADHB, P55084); Very long-chain specific acyl-CoA dehydrogenase, mitochondrial (ACADVL, P49748); Glutaryl-CoA dehydrogenase, mitochondrial (GCDH, Q92947); Long-chain specific acyl-CoA dehydrogenase, mitochondrial (ACADL, P28330)

Metabolites:
(2E)-Decenoyl-CoA; (2E)-Hexadecenoyl-CoA; (2E)-Hexenoyl-CoA; (2E)-Octenoyl-CoA; (2E)-Tetradecenoyl-CoA; 3-Hydroxybutyryl-CoA; 3-Hydroxydecanoyl-CoA; 3-Hydroxydodecanoyl-CoA; 3-Hydroxyhexadecanoyl-CoA; 3-Hydroxyhexanoyl-CoA; 3-Hydroxyoctanoyl-CoA; 3-Hydroxytetradecanoyl-CoA; 3-Oxodecanoyl-CoA; 3-Oxododecanoyl-CoA; 3-Oxohexadecanoyl-CoA; 3-Oxohexanoyl-CoA; 3-Oxooctanoyl-CoA; 3-Oxotetradecanoyl-CoA; Acetoacetyl-CoA; Acetyl-CoA; Adenosine monophosphate; Adenosine triphosphate; Butyryl-CoA; Carbon dioxide; Coenzyme A; Crotonoyl-CoA; Decanoyl-CoA; Glutaryl-CoA; Hexanoyl-CoA; Hydrogen Ion; L-Carnitine; L-Palmitoylcarnitine; Lauroyl-CoA; NAD; NADH; Octanoyl-CoA; Palmitic acid; Palmityl-CoA; Pyrophosphate; Reduced electron-transfer flavoprotein; Tetradecanoyl-CoA; Water; electron-transfer flavoprotein

References:
PMID 19047759, PMID 9600456, PMID 1988962, PMID 1961767, PMID 9073515, PMID 25125611, PMID 26000322, PMID 8135828, PMID 7918661, PMID 14702039, PMID 9259266, PMID 8241273